Reaction: dGTP [side 1] + dCDP [side 2] = dGTP [side 2] + dCDP [side 1]
Mass and charge balanced. Transport between compartments.

The same reaction in each source database:
- BiGG: DCDP C9H12N3O10P2 [cytosol] + DGTP C10H12N5O13P3 [mitochondrion] = DGTP C10H12N5O13P3 [cytosol] + DCDP C9H12N3O10P2 [mitochondrion]
- VMH: dGTP [cytosol] + dCDP [mitochondrion] => dCDP [cytosol] + dGTP [mitochondrion]

Names: DGTP transport via dCDP antiport

Source identifiers: BiGG DNDPt63m, VMH DNDPt63m
MetaNetX MNXR97676
